MNXR157941: Lumped glycosyltransferase reactions group O:44: rhamnosyltransferase, tyvelose transferase, paratose transferase [...]

Reaction: Periplasmic O antigen group O:44 repeat unit on undecaprenyl diphosphate carrier + 2 UDP + 2 dTDP = UDP-N-acetyl-alpha-D-glucosamine + UDP-alpha-D-galactose + Undecaprenyl diphospho N-acetyl-glucosamine + 2 UDP-alpha-D-glucose
Not balanced or not checked.

The same reaction in each source database:
- BiGG GTLOA44 (Lumped glycosyltransferase reactions group O:44: rhamnosyltransferase, tyvelose transferase, paratose transferase [...]): 2 DTDP C10H13N2O11P2 + 2 UDP C9H11N2O12P2 + Periplasmic O antigen group O:44 repeat unit on undecaprenyl diphosphate carrier = UDP-N-acetyl-D-glucosamine + 2 UDPglucose + UDPgalactose + Undecaprenyl diphospho N-acetyl-glucosamine
